Acrolein
Caenorhabditis elegans, Comparative Toxicogenomics Database, MeSH D000171

Interactions in context:
- DRP-1 gene mutant form results in decreased susceptibility to Acrolein (PMID 28602540)
- EAT-3 gene mutant form results in decreased susceptibility to Acrolein (PMID 28602540)
- FZO-1 gene mutant form results in decreased susceptibility to Acrolein (PMID 28602540)
- PDR-1 gene mutant form results in decreased susceptibility to Acrolein (PMID 28602540)
- PINK-1 gene mutant form results in decreased susceptibility to Acrolein (PMID 28602540)
